Organism: Saccharolobus solfataricus (strain ATCC 35092 / DSM 1617 / JCM 11322 / P2) (Sulfolobus solfataricus)

Member: Probable deoxyhypusine synthase, gene dys (SSO0967), UniProt Q97ZF1, EC 2.5.1.46
  [eIF5A protein]-L-lysine + spermidine = [eIF5A protein]-deoxyhypusine + propane-1,3-diamine [RHEA:33299]
  Cofactors: NAD(+)

Pathway: eIF5A hypusination (protein modification) in Saccharolobus solfataricus (strain ATCC 35092 / DSM 1617 / JCM 11322 / P2) (Sulfolobus solfataricus).
